Regulon: sigC regulon
Species: Mycobacterium tuberculosis H37Rv
Database: CoryneRegNet 7
Regulator gene: Rv2069, ECF RNA polymerase sigma factor SigC

Activated targets (3):
- PPE1 (Rv0096), PPE family protein PPE1: site GAATCACTTTGAC, experimental (Minch et al. 2015), PMID 25581030
- Rv0097, oxidoreductase: site TGAGTTCAATTGGTCA, experimental (Minch et al. 2015), PMID 25581030
- ctpB (Rv0103c), cation-transporter P-type ATPase B: site TGGATTCTTTTGGTCCG, experimental (Minch et al. 2015), PMID 25581030
